Molecular mechanisms of apoptosis
Targeting Programmed Cell Death in Depression: A Review of Traditional Chinese Medicine Interventions Based on Preclinical Evidence. Huanhuan Jia, et al. Neuropsychiatr Dis Treat. 2026;22(NA). PMC12998926, F2

Molecular mechanisms of apoptosis. Apoptosis is activated through three pathways: the extrinsic, intrinsic, and ER pathways. The extrinsic apoptotic pathway is triggered by the binding of death receptors on the cell surface to their corresponding ligands, which activates Caspase-8/10 and subsequently Caspase-3/7 to induce apoptosis. The core regulation of the intrinsic apoptotic pathway relies on the activation of the BCL-2 protein family, which then activates the proapoptotic proteins BAX and BAK, inhibits antiapoptotic proteins, promotes the activation of Caspase-9, and further activates Caspase-3/7 to trigger apoptosis. The ER apoptotic pathway induces apoptosis by inducing ERS, thereby activating PERK, IRE1α, and ATF6. This diagram was created at https://www.biorender.com

Candidate Homo sapiens genes, from OCR of the figure and alias matching: FADD, BAX, BID, ATF6
